Reaction: H(+) [side 1] + glycine [side 2] + ADP [side 1] + phosphate [side 1] = glycine [side 1] + ATP [side 1] + H2O [side 1]
Mass and charge balanced. Transport between compartments.
Compounds:
- H(+) (MNXM1; mnx:PROTON), H, charge 1, SMILES [H+]
- glycine (MNXM29; chebi:57305), C2H5NO2, charge 0, SMILES [NH3+]CC(=O)[O-]
- ADP (MNXM40333; chebi:456216), C10H12N5O10P2, charge -3, SMILES NC1=NC=NC2=C1N=CN2[C@@H]1O[C@H](COP(=O)([O-])OP(=O)([O-])[O-])[C@@H](O)[C@H]1O
- phosphate (MNXM9; chebi:43474), HO4P, charge -2, SMILES [H]OP(=O)([O-])[O-]
- ATP (MNXM3; chebi:30616), C10H12N5O13P3, charge -4, SMILES NC1=NC=NC2=C1N=CN2[C@@H]1O[C@H](COP(=O)([O-])OP(=O)([O-])OP(=O)([O-])[O-])[C@@H](O)[C@H]1O
- H2O (WATER; mnx:WATER), H2O, charge 0, SMILES [H]O[H]

The same reaction in each source database:
- BiGG: ADP C10H12N5O10P2 [cytosol] + H+ [cytosol] + Phosphate [cytosol] + Glycine [extracellular] = ATP C10H12N5O13P3 [cytosol] + Glycine [cytosol] + H2O H2O [cytosol]
- VMH: Water [cytosol] + ATP [cytosol] + Glycine [cytosol] => h [cytosol] + ADP [cytosol] + hydrogenphosphate [cytosol] + Glycine [extracellular]

Names: Secretion of Glycine via Secretory Vesicle (ATP Driven)

Source identifiers: BiGG GLYVESSEC_1, VMH GLYVESSEC
MetaNetX MNXR157892
